Pathway figure: Transcriptome Analysis Reveals the Complex Regulatory Pathway of Background Color in Juvenile Plectropomus leopardus Skin Color Variation
Paper: Transcriptome Analysis Reveals the Complex Regulatory Pathway of Background Color in Juvenile Plectropomus leopardus Skin Color Variation. Feibiao Song, et al. Int J Mol Sci. 2022 Oct;23(19):11186. PMC9569894, F8
Possible Homo sapiens genes, matched automatically to the figure's text: MC1R, SOST, CTNNB1, MITF, TYRP1, DCT, IRS1

Caption: The hypothesis regarding the regulation mechanism of the effect of background color on skin color variation in P. leopard. Red words and white words on the red background means upregulated genes.
